Relations of Homo sapiens PGPEP1L in Comparative Toxicogenomics Database, through Pathway Commons

PGPEP1L is affected by N(alpha)-methyl-L-tryptophan [PMID 31054353]; benzo[a]pyrene [PMID 27901495, 30157460]; butanal [PMID 26079696]; silicon dioxide [PMID 25895662]; valproic acid [PMID 29154799].